DCN (Homo sapiens): relations recorded in Comparative Toxicogenomics Database
This database curates links between chemicals and genes. Its gene-to-gene pairs are inferred by rule, often only because both genes are linked to the same chemical, so the cited papers may not show a direct effect.

DCN has its expression controlled by BMP4 [PMID 34480604]; EGF [PMID 34480604]; FGF1 [PMID 34480604]; FGF2 [PMID 34480604]; FGF9 [PMID 34480604]; HGF [PMID 34480604]; INHBA [PMID 34480604]; INS [PMID 28628672]; NOG [PMID 27188386]; WNT3A [PMID 34480604].
DCN is affected by 17beta-estradiol [PMID 20823114]; 2,2',4,4'-Tetrabromodiphenyl ether [PMID 31675489]; 2,3,7,8-tetrachlorodibenzodioxine [PMID 11007951, 14728982, 15644576, 16922920, 21296121, 21570461 and 4 more]; 2,4,6-tribromophenol [PMID 31675489]; 2-methylcholine [PMID 21179406]; 3-isobutyl-1-methyl-7H-xanthine [PMID 28628672]; 5-azacytidine [PMID 20823114]; Arsenic Trioxide [PMID 26705709]; Bisphenol B [PMID 34186270]; CGP 52608 [PMID 28238834]; CHIR 99021 [PMID 34480604]; L-ascorbic acid [PMID 34480604]; L-ascorbic acid 2-phosphate [PMID 34480604]; Salinomycin [PMID 19682730]; Tungsten carbide [PMID 20105288]; Vitamin E [PMID 19244175]; XAV939 [PMID 34480604]; aflatoxin B1 [PMID 14600272, 20106945, 23630614, 32234424, 33354967]; all-trans-retinoic acid [PMID 21934132, 24977338]; aristolochic acid A [PMID 33212167]; arotinoid acid [PMID 34480604]; atrazine [PMID 22378314]; benzo[a]pyrene [PMID 20106945, 22228805, 27901495, 32234424]; benzo[a]pyrene diol epoxide I [PMID 19150397]; benzylpenicillin [PMID 24737281].
DCN is affected by bisphenol A [PMID 12233820, 20739668, 22576693, 28628672, 30248606, 30816183 and 3 more]; bisphenol F [PMID 34186270]; bucladesine [PMID 20823114]; calcitriol [PMID 16002434, 26485663]; calcium dichloride [PMID 25824407]; cobalt atom [PMID 20105288]; cobalt dichloride [PMID 20105288]; cortisol [PMID 34480604]; crocidolite asbestos [PMID 24160326]; curcumin [PMID 21594647]; cycloheximide [PMID 11007951]; cyclosporin A [PMID 33631201, 34681664]; cytarabine [PMID 21198554]; decabromodiphenyl ether [PMID 31675489]; dexamethasone [PMID 25047013, 28628672]; dorsomorphin [PMID 27188386]; doxorubicin [PMID 29803840]; entinostat [PMID 27188386]; folic acid [PMID 27293554]; hydrogen peroxide [PMID 26339600]; indometacin [PMID 28628672]; levonorgestrel [PMID 19074003]; malathion [PMID 37047231]; medroxyprogesterone acetate [PMID 20823114]; methylmercury chloride [PMID 34089799].
DCN is affected by mifepristone [PMID 17584828]; permethrin [PMID 37047231]; phenobarbital [PMID 19159669]; silver molecular entity [PMID 29703973]; sodium arsenite [PMID 34032870]; sulforaphane [PMID 31838189]; sulindac [PMID 11507085]; testosterone [PMID 33359661]; testosterone undecanoate [PMID 19074003]; triclosan [PMID 30510588]; troglitazone [PMID 19140230, 28973697]; valproic acid [PMID 15901671, 17202759, 24896083, 26272509, 27188386, 29154799].
DCN is in a complex with RORA.